Curated chemical-gene interactions, Comparative Toxicogenomics Database
Organism: Homo sapiens

Effects on cell and tissue processes:
- the compound results in increased apoptotic process, in Neutrophils (PMID 19473188)
- Sulfasalazine promotes the reaction [the compound results in increased apoptotic process], in Neutrophils (PMID 19473188)

Compound: Antigen-Antibody Complex (MeSH D000936)
